alpha-Kdo-(2->4)-alpha-Kdo-(2->6)-lipid A form C (P. putida) (cpd46220) in ModelSEED biochemistry

formula C96H168N2O39P2, charge -6, mass 2036.321; SMILES CCCCCCCCCCCC(=O)O[C@H](CCCCCCCCC)CC(=O)N[C@H]1[C@H](OC[C@H]2O[C@H](OP(=O)([O-])[O-])[C@H](NC(=O)C[C@@H](CCCCCCCCC)OC(=O)CCCCCCCCCCC)[C@@H](OC(=O)C[C@H](O)CCCCCCC)[C@@H]2O)O[C@H](CO[C@]2(C(=O)[O-])C[C@@H](O[C@]3(C(=O)[O-])C[C@@H](O)[C@@H](O)[C@@H]([C@H](O)CO)O3)[C@@H](O)[C@@H]([C@H](O)CO)O2)[C@@H](OP(=O)([O-])[O-])[C@@H]1OC(=O)C[C@H](O)CCCCCCC; InChIKey HAWNZZCAGHQXII-ZNNGUKKNSA-H

MetaCyc CPD-22411

Formed in:
- Dodecanoyl-ACP + alpha-Kdo-(2->4)-alpha-Kdo-(2->6)-(lauroyl)-lipid IVA (P. putida) <=> ACP + alpha-Kdo-(2->4)-alpha-Kdo-(2->6)-lipid A form C (P. putida) (rxn57482)
Consumed in:
- O2 + 2-Oxoglutarate + alpha-Kdo-(2->4)-alpha-Kdo-(2->6)-lipid A form C (P. putida) => CO2 + Succinate + alpha-Kdo-(2->4)-alpha-Kdo-(2->6)-lipid A form A (P. putida) (rxn58153)
- H2O + alpha-Kdo-(2->4)-alpha-Kdo-(2->6)-lipid A form C (P. putida) => H+ + (3R)-3-hydroxydecanoic acid + alpha-Kdo-(2->4)-alpha-Kdo-(2->6)-lipid A form D (P. putida) (rxn60530)